Transport systems of one family in the Transporter Classification Database ().

Vacuolar polyphosphate polymerase, VTC2 or PHM1, of 828 aas and 3 C-terminal TMSs.
  Example: VTC2 of Saccharomyces cerevisiae [Fungi]
  Proteins: VTC2 (P43585) - Vacuolar transporter chaperone complex subunit 2 - Saccharomyces cerevisiae (strain ATCC 204508 / S288c) (Baker's yeast) - 3 TMS - Vacuole membrane / Multi-pass membrane protein; VTC3 (Q02725) - Vacuolar transporter chaperone 3 complex subunit 3 - Saccharomyces cerevisiae (strain ATCC 204508 / S288c) (Baker's yeast) - 2 TMS - Vacuole membrane / Multi-pass membrane protein; VTC4 (P47075) - Vacuolar transporter chaperone complex subunit 4 - Saccharomyces cerevisiae (strain ATCC 204508 / S288c) (Baker's yeast) - 2 TMS - Vacuole membrane / Multi-pass membrane protein; VTC5 (P38966) - Vacuole transporter chaperone complex subunit 5 - Saccharomyces cerevisiae (strain ATCC 204508 / S288c) (Baker's yeast); VTC1 (P40046) - Vacuolar transporter chaperone complex subunit 1 - Saccharomyces cerevisiae (strain ATCC 204508 / S288c) (Baker's yeast)
  Structures: 3G3O, 3G3Q, 3G3R, 3G3T, 3G3U, 5IIG, 5IIQ, 5IIT, 5LNC

VTC3 or PHM2 of 835 aas and 3 C-terminal TMSs.
  Example: VTC3 of Saccharomyces cerevisiae [Fungi]
  Protein: GET86270.1 - Saccharomyces cerevisiae

VTC4 or PHM3 of 721 aas and 3 TMSs
  Example: VTC4 of Saccharomyces cerevisiae [Fungi]
  Substrates: triphosphate(5-)

VTC2 homologue of 751 aas and 2 TMSs.
  Example: VTC2 homologue of Eimeria necatrix [Alveolata]
  Substrates: triphosphate(5-)
  Protein: U6MIB1 - Vacuolar transporter chaperone 2, related - Eimeria necatrix - 2 TMS

VTC domain protein of 1230 aas and 3 C-terminal TMSs.
  Example: VTC protein of Toxoplasma gondii [Alveolata]
  Substrates: triphosphate(5-)
  Protein: S7VV85 - VTC domain-containing protein - Toxoplasma gondii GT1 - 3 TMS

Membrane associated protein with a SPX (SYG1, Pho81 and XPR1) domain at the N-terminus and a 3 TMS Vtc1 domain at the C-terminus. This Vtc1 domain is in the DUF202 or YidH family
  Example: VTC homologue of Cryptosporidium parvum [Alveolata]
  Substrates: triphosphate(5-)
  Protein: cgd6_3330 (Q5CWX6) - Membrane associated protein with a SPX domain (SYG1, Pho81 and XPR1) domain at the N-terminus and a vtc1p domain at the C-terminus. 3 transmembrane domains near the C-terminus - Cryptosporidium parvum (strain Iowa II) - 3 TMS

Together, these records describe The Vacuolar (Acidocalcisome) Polyphosphate Polymerase/Channel (V-PPPC) Family (TC 4.E.1).